Organism: Homo sapiens
Source: LOCATE, location

Members (25):
AKAP17A, ATPAF2, CCNL1, CCNL2, CHPF, CRNKL1, CRYAB, CXXC1, DDX3X, DYRK1A, ELL, GLIS2, MAEA, NSRP1, NUAK2, PPHLN1, PPIH, RBM15, RBM39, SF3B1, SOX6, SPRTN, SRY, TFIP11, ZC3H13

Category: nuclear speck